# Lipt1, lipoyltransferase 1 (Rattus norvegicus)

Lipid-related gene in the LIPID MAPS Proteome Database (LMP013400). Gene ID 316342. UniProt D3Z7Z4.

Map Location: 9q21
KEGG pathways: Lipoic acid metabolism; Metabolic pathways
GO function: transferase activity (IEA)
GO process: protein lipoylation (IEA)
GO component: mitochondrion (IEA)
Domains: Biotin/lipoate A/B protein ligase; Lipoyltransferase/lipoate-protein ligase